Organism: Mus musculus
Source: miRTarBase
Content: experimentally tested microRNA to target interactions; genes are those of the organism named

Weak evidence from HITS-CLIP聽, PMID 24038734 (1):
- Txlna (taxilin alpha)

microRNA: hsa-miR-6796-3p
